socs1a (ZFIN:ZDB-GENE-040801-205)
Organism: Danio rerio
Type: Gene Ontology causal activity model

Annotated activities:
- socs1a acts causally upstream of or within positive regulation of T cell migration [PMID 28266617]
- socs1a acts causally upstream of or within embryonic hemopoiesis [PMID 21421851]
- socs1a acts causally upstream of or within regulation of tyrosine phosphorylation of STAT protein [PMID 25759395]
- socs1a acts causally upstream of or within negative regulation of type II interferon-mediated signaling pathway [PMID 24183820]
- socs1a acts causally upstream of or within retina morphogenesis in camera-type eye [PMID 23300608]
- socs1a acts causally upstream of or within response to insulin [PMID 25759395]
- socs1a acts causally upstream of or within negative regulation of receptor signaling pathway via JAK-STAT [PMID 21421851]
- socs1a acts causally upstream of or within regulation of phosphatidylinositol 3-kinase/protein kinase B signal transduction [PMID 25759395]